Pyruvate fermentation to lactate in Squalus acanthias (Spiny dogfish)

Class: Fermentation

Sub-pathway: (S)-lactate from pyruvate
Step 1 of 1: L-lactate dehydrogenase A chain, gene ldha, UniProt P00341, EC 1.1.1.27
  (S)-lactate + NAD(+) <=> pyruvate + NADH + H(+) [RHEA:23444]
  Location: Cytoplasm
  Evidence for the pathway: by similarity
Step 1 of 1: L-lactate dehydrogenase B chain, gene ldhb, UniProt Q9YI05, EC 1.1.1.27
  (S)-lactate + NAD(+) <=> pyruvate + NADH + H(+) [RHEA:23444]
  Location: Cytoplasm
  Evidence for the pathway: by similarity
